Organism: Homo sapiens

Complexes listed under this subunit:
1. [this subunit], CNNM3 [PDB; PDB:5k23, PDB:5k25, PDB:5k22, PDB:6wur]

Subunit: PTP4A2